# Apixaban Action Pathway (new) (SMP0126437, PW128035)

Organism: Homo sapiens
Category: Metabolite Pathway / Drug Action

## Description
Apixaban is an oral anticoagulant drug that competitively inhibits free and bound coagulation factor X in the clotting cascade. This mechanism of action prevents the formation of a thrombus otherwise known as a blood clot. Administered orally, this drug is typically used for the prevention of strokes or systemic embolism. Used in the treatment and prevention of recurrent thromboembolic diseases, such as deep vein thrombosis and pulmonary embolisms. Apixaban is metabolized by both CYP3A4 and P-glycoprotein (P-gp) and is known to increase in the blood when these are inhibited. Apixaban enters the bloodstream through the intestine by P-gp transport.

## Proteins
Coagulation factor VII (F7, P08709); Tissue factor (F3, P13726); Coagulation factor IX (F9, P00740); Prothrombin (F2, P00734); Coagulation factor VIII (F8, P00451); Coagulation factor V (F5, P12259); Coagulation factor X (F10, P00742); Plasminogen (PLG, P00747)

## Compounds and other labels in the diagram
Calcium

## References
PMID 29126136, PMID 29636974, PMID 6688357, PMID 2990550, PMID 14702039, PMID 2318848, PMID 3030813, PMID 14574404, PMID 6959130, PMID 6687940, PMID 6329734